Riboflavin biosynthesis in Campylobacter jejuni subsp. doylei (strain ATCC BAA-1458 / RM4099 / 269.97)

Class: Cofactor biosynthesis

Sub-pathway: riboflavin from 2-hydroxy-3-oxobutyl phosphate and 5-amino-6-(D-ribitylamino)uracil
Step 1 of 2: 6,7-dimethyl-8-ribityllumazine synthase, gene ribH (JJD26997_1575), UniProt A7H4Z4, EC 2.5.1.78
  (2S)-2-hydroxy-3-oxobutyl phosphate + 5-amino-6-(D-ribitylamino)uracil = 6,7-dimethyl-8-(1-D-ribityl)lumazine + phosphate + 2 H2O + H(+) [RHEA:26152]
  Function: Catalyzes the formation of 6,7-dimethyl-8-ribityllumazine by condensation of 5-amino-6-(D-ribitylamino)uracil with 3,4-dihydroxy-2-butanone 4-phosphate. This is the penultimate step in the biosynthesis of riboflavin.
  Evidence for the pathway: by sequence model
